Pathway figure: Bioinformatics-Based Analysis of the lncRNA-miRNA-mRNA Network and TF Regulatory Network to Explore the Regulation Mechanism in Spinal Cord Ischemia/Reperfusion Injury
Paper: Bioinformatics-Based Analysis of the lncRNA-miRNA-mRNA Network and TF Regulatory Network to Explore the Regulation Mechanism in Spinal Cord Ischemia/Reperfusion Injury. Dan Wang, et al. Front Genet. 2021;12:650180. PMC8110913, F5

Caption: Pathway analysis of the key lncRNAs associate ceRNA network. The ceRNA-pathway network was constructed with the six candidate lncRNAs. Triangle nodes indicate dysregulated lncRNAs, regular hexagon nodes represent mRNAs, and diamond nodes represent dysregulated miRNAs. The blue nodes of lncRNAs, mRNAs and miRNAs indicate downregulated expression, while the red nodes indicate upregulated expression. The shape of V indicates the pathways in which lncRNAs, miRNAs and mRNAs might involve. (A) The upregulated key lncRNAs and related ceRNA-pathway network. (B) The downregulated key lncRNAs and related ceRNA-pathway network.
